hsa-miR-101-3p
Homo sapiens, DIANA-TarBase

Experimentally supported targets (159):
SPPL2A, C21orf91, TAPBP, FBXW7, PDE4D, TSPYL1, LMNB1, STAMBP, RC3H2, TMED5, PHF20, CPSF2, OSGIN2, MAGI1, RAPH1, DDIT4, ZBTB34, KL, TMEM65, APP, PAQR7, TANK, CHEK1, CAMSAP2, OPN3,
DIP2B, ANKRD17, IMPA1, PNLIPRP2, CSF1, CD44, NCBP2, ENPP2, ITGB8, PTPN4, FAM78A, MNX1, KIF5B, MOB1B, NEK7, CDKN1A, CDK17, CD81, TFB2M, CLDND1, RNF19A, GCNT1, CDK8, ZNF850, PMF1,
GNG2, MSMO1, DUSP1, MSN, PRDM2, PDCD4, SURF4, BMAL2, PIK3C2B, SAMD8, AKAP11, ZNF746, MCL1, REV3L, YAP1, GAN, EDEM3, RNASE1, C8orf76, B3GALNT2, CD38, PLEKHA8, MYO5A, MTMR7, POMP,
ATP5F1A, ZNF207, FBXO30, SKP2, ATP1B1, CDC14B, ANKRD42, GOLGA8A, ASCC3, NR1D2, NHLRC2, CDK6, AEBP2, CCNY, SPATA2, POU2F1, ZC3H6, TCP11L2, BACH1, DNAJC7, SPG11, LCOR, TXNDC16, HEG1, RAB8B,
AP1G1, B4GALT6, ATP2B1, FAS, CSRP2, RPRD1A, SNN, SLC1A1, CPEB2, RNF216, RAP2B, MBD2, G3BP2, OBI1, NRP1, IFNGR2, RANBP9, KDM6B, AP1S2, BMP2K, PGM2, MEF2A, SNX31, WNK1, DCP2,
CDC42SE2, BLOC1S6, RORA, MSI2, MRTFB, TNRC6C, TCIM, ZNF800, ZNF714, MAPK6, RPS20, TRIAP1, MTMR4, HELLS, RNF213, TCF19, SERINC1, EIF5, ATP6V1A, CIC, RIC1, HNRNPF, DR1, AGO4, NDUFA2,
USP37, BICC1, PIP5K1C, ZFP64, ZMYM2, SLC38A2, TENT5A, ERO1A, OTUD4
